Automatic matches of the figure's words to Homo sapiens gene names (unchecked): HNRNPF, EIF4E, AN, USP1, MMP9

Caption: Model for the role of hnRNP H/F in regulating mRNA translation in GBM. Increased expression of hnRNP H/F in GBM [] indirectly (i) and/or directly (ii) regulates mRNA translation through different overlapping mechanisms, including: (i) A-Raf mRNA splicing that in turn modulates the MEK-ERK/MAPK pathway to control the phosphorylation of eIF4E (this work) known to impact on translation, and (ii) the direct involvement of hnRNP H/F in translation of specific mRNAs []. The underlying regulatory mechanisms involve modulation of RG4 folding by hnRNP H/F and result in both global and selective control of translation impacting key functional cellular pathways, such as cell migration, proliferation and DNA repair, involved in GBM tumor growth and resistance to treatments.
Paper: Translational Regulation by hnRNP H/F Is Essential for the Proliferation and Survival of Glioblastoma. Morgane Le Bras, et al. Cancers (Basel). 2022 Mar;14(5):1283. PMC8909726, F6
Pathway figure: Translational Regulation by hnRNP H/F Is Essential for the Proliferation and Survival of Glioblastoma
